Nifedipine
Cavia porcellus, Comparative Toxicogenomics Database, MeSH D009543

Effects on cell and tissue processes:
- Nifedipine results in increased negative regulation of cardiac muscle contraction, in Heart Atria (PMID 24862086)
